MNXR181489: alcohol dehydrogenase [NAD(P)+]

Reaction: NADH + (S)-(-)-citronellal = nerol + NAD(+)
Not balanced or not checked.
Compounds:
- NADH (MNXM10; chebi:57945), C21H27N7O14P2, charge -2, SMILES NC(=O)C1=CN([C@@H]2O[C@H](COP(=O)([O-])OP(=O)([O-])OC[C@H]3O[C@@H](N4C=NC5=C4N=CN=C5N)[C@H](O)[C@@H]3O)[C@@H](O)[C@H]2O)C=CC1
- (S)-(-)-citronellal (MNXM6560; chebi:368), C10H18O, charge 0, SMILES CC(C)=CCC[C@H](C)CC=O
- nerol (MNXM740317; chebi:29452), C10H18O, charge 0, SMILES CC(C)=CCC/C(C)=C\CO
- NAD(+) (MNXM8; chebi:57540), C21H26N7O14P2, charge -1, SMILES NC(=O)C1=CC=C[N+]([C@@H]2O[C@H](COP(=O)([O-])OP(=O)([O-])OC[C@H]3O[C@@H](N4C=NC5=C4N=CN=C5N)[C@H](O)[C@@H]3O)[C@@H](O)[C@H]2O)=C1
EC numbers: 1.1.1.71 (alcohol dehydrogenase [NAD(P)(+)])

The same reaction in each source database:
- ModelSEED rxn36162 (alcohol dehydrogenase [NAD(P)+]; ALCOHOL-DEHYDROGENASE-NADP+-RXN.c.metaexp.CPD-7978_CPD-7986_NAD_NADH; alcohol dehydrogenase [NAD(P)]; alcohol:NAD(P)+ oxidoreductase; aldehyde reductase (NADPH/NADH); retinal reductase): NAD + H+ + Nerol = NADH + (S)-(-)-Citronellal
